C1c-C5a:*-*:C1b+C1z+O1a-C1b+C1z+O5a
KEGG reaction class RC01219 (atom-type changes at the reaction centre, the different atoms and the matched atoms)

## Substrate-product pairs
- Tetrahydrocortisone / Cortolone
- Urocortisol / Cortol

## Reactions
- Cortolone + NAD+ <=> Tetrahydrocortisone + NADH + H+ (R04831)
- Cortol + NAD+ <=> Urocortisol + NADH + H+ (R04834)

## Pathways
- Steroid hormone biosynthesis (rn00140)

## Orthologs
- 3alpha(or 20beta)-hydroxysteroid dehydrogenase [EC:1.1.1.53] (K00038)
